MNXR101374: Malate transport mitochondrial

Reaction: (S)-malate [side 1] + phosphate [side 2] = (S)-malate [side 2] + phosphate [side 1]
Mass and charge balanced. Transport between compartments.

The same reaction in each source database:
- BiGG MALtm (Malate transport mitochondrial): Phosphate [cytosol] + L-Malate [mitochondrion] = L-Malate [cytosol] + Phosphate [mitochondrion]
- Rhea 71607: (S)-malate(in) + phosphate(out) = (S)-malate(out) + phosphate(in)
- ModelSEED rxn09739 (Mitochondrial dicarboxylate transporter; DIC1_2; dicarboxylate transporter; malate transport): Phosphate [outside] + L-Malate [inside] = Phosphate [inside] + L-Malate [outside]
- VMH MALtm: hydrogenphosphate [mitochondrion] + L-malate [cytosol] => hydrogenphosphate [cytosol] + L-malate [mitochondrion]
